BAD: innate immunity interactions
Curated in InnateDB. Organism: Homo sapiens.

BAD interacts with BCL2L1 (physical association). coimmunoprecipitation, myeloblast, promyelocytic leukemia cell line, PMID 18628207; anti bait coimmunoprecipitation, PMID 19427857; affinity chromatography technology, PMID 11494146; affinity chromatography technology, PMID 15705582; affinity chromatography technology, PMID 9824152; affinity chromatography technology, PMID 15694340; affinity chromatography technology, PMID 12115603; affinity chromatography technology, PMID 7834748; coimmunoprecipitation, PMID 11583631; coimmunoprecipitation, PMID 9305851; affinity chromatography technology, PMID 18628207; proximity ligation assay, PMID 25241761; two hybrid, PMID 25416956
BCL2 physically interacts with BAD (physical interaction). surface plasmon resonance, PMID 15694340; gst pull down, kidney cell line, PMID 15849194; two hybrid, PMID 7834748; pull down, PMID 15849194; two hybrid, PMID 9130713; competition binding, PMID 15694340; coimmunoprecipitation, PMID 15990872; two hybrid, PMID 15574335
Complex of 3 interactors (physical association). anti tag coimmunoprecipitation, epithelial cell, melanoma cell line, PMID 22705850
Phosphorylation of BAD by RAF1 (phosphorylation; RAF1 as enzyme, BAD as enzyme target). protein kinase assay, PMID 15849194
Phosphorylation of BAD by AKT1 (phosphorylation; AKT1 as enzyme, BAD as enzyme target). protein kinase assay, epithelial cell, prostate cancer cell line, PMID 15998799
Phosphorylation of BAD by PAK1 (phosphorylation; PAK1 as enzyme, BAD as enzyme target). protein kinase assay, PMID 10611223
TP53 interacts with BAD (physical association; BAD dna). chromatin immunoprecipitation assay, epithelial cell, cervical cancer cell line, PMID 24525822